Kinetic measurements of one enzymatic reaction
Bacillus subtilis: adenylosuccinate lyase (EC 4.3.2.2), purB (P12047). Source: The characterization of mutant Bacillus subtilis adenylosuccinate lyases corresponding to severe human adenylosuccinate lyase deficiencies (PMID 12876319).
  forward direction; rate law Michaelis-Menten; recombinant; pH 7, 25 °C; Vmax 3.233e-05 mol s^-1 g^-1, concentration(1-(5'-Phosphoribosyl)-5-amino-4-(N-succinocarboxamide)-imidazole) 0 to 9e-05 M, Km(1-(5'-Phosphoribosyl)-5-amino-4-(N-succinocarboxamide)-imidazole) 6.4e-06 ± 4.7e-07 M, concentration(unknown compound) 0.4 mg/ml
  forward direction
Bacillus subtilis: adenylosuccinate lyase (EC 4.3.2.2), purB (P12047). Source: Two novel mutant human adenylosuccinate lyases (ASLs) associated with autism and characterization of the equivalent mutant Bacillus subtilis ASL (PMID 15471876).
  forward direction
Bacillus subtilis: adenylosuccinate lyase (EC 4.3.2.2), purB (P12047). Source: Effect of a new non-cleavable substrate analog on wild-type and serine mutants in the signature sequence of adenylosuccinate lyase of Bacillus subtilis and Homo sapiens (PMID 18469177).
  forward direction; rate law Michaelis-Menten; recombinant; pH 7, 25 °C; Vmax 2.15e-05 ± 6.667e-07 mol s^-1 g^-1, concentration(1-(5'-Phosphoribosyl)-5-amino-4-(N-succinocarboxamide)-imidazole) 1e-06 to 0.00015 M, Km(1-(5'-Phosphoribosyl)-5-amino-4-(N-succinocarboxamide)-imidazole) 1.35e-06 ± 2.1e-07 M
  forward direction; inhibited by Adenosine phosphonobutyrate diphosphate; rate law Competitive inhibition; recombinant; pH 7, 25 °C; Vmax 2.15e-05 to 2.317e-05 ± 1.833e-06 mol s^-1 g^-1, concentration(Adenosine phosphonobutyrate diphosphate) 2.5e-07 to 1e-06 M, Ki(Adenosine phosphonobutyrate diphosphate) 1.6e-07 ± 4e-08 M, concentration(1-(5'-Phosphoribosyl)-5-amino-4-(N-succinocarboxamide)-imidazole) 1e-06 to 0.00015 M, Km(1-(5'-Phosphoribosyl)-5-amino-4-(N-succinocarboxamide)-imidazole) 1.35e-06 ± 2.1e-07 M
Homo sapiens: adenylosuccinate lyase (EC 4.3.2.2).
  forward direction; rate law Michaelis-Menten; recombinant; pH 7, 25 °C; concentration(1-(5'-Phosphoribosyl)-5-amino-4-(N-succinocarboxamide)-imidazole) 1e-06 to 0.00015 M, Km(1-(5'-Phosphoribosyl)-5-amino-4-(N-succinocarboxamide)-imidazole) 2.16e-06 ± 3.9e-07 M, Vmax 0.0001342 ± 5.167e-06 mol s^-1 g^-1
Homo sapiens: adenylosuccinate lyase (EC 4.3.2.2), ADSL (P30566). Source: Effect of a new non-cleavable substrate analog on wild-type and serine mutants in the signature sequence of adenylosuccinate lyase of Bacillus subtilis and Homo sapiens (PMID 18469177).
  forward direction; inhibited by Adenosine phosphonobutyrate diphosphate; rate law Competitive inhibition; recombinant; pH 7, 25 °C; Km(1-(5'-Phosphoribosyl)-5-amino-4-(N-succinocarboxamide)-imidazole) 2.16e-06 ± 3.9e-07 M, concentration(Adenosine phosphonobutyrate diphosphate) 2.5e-07 to 1e-06 M, concentration(1-(5'-Phosphoribosyl)-5-amino-4-(N-succinocarboxamide)-imidazole) 1e-06 to 0.00015 M, Ki(Adenosine phosphonobutyrate diphosphate) 2.1e-07 ± 8e-08 M, Vmax 0.0001342 to 0.0001593 ± 6.667e-06 mol s^-1 g^-1

Reaction: 1-(5'-Phosphoribosyl)-5-amino-4-(N-succinocarboxamide)-imidazole <-> 1-(5'-Phosphoribosyl)-5-amino-4-imidazolecarboxamide + Fumarate (SABIO-RK)